Kinetic measurements of one enzymatic reaction
Cavia porcellus: morphine 6-dehydrogenase (EC 1.1.1.218). Source: Purification and characterization of guinea pig liver morphine 6-dehydrogenase (PMID 2580834).
  forward direction; tissue liver; rate law Michaelis-Menten; pH 9.1, 25 °C; concentration(NADP+) 0.001 M, Vmax/Km(Dihydrocodeine) 0.0007167 katal M^-1 g^-1, Km(Dihydrocodeine) 0.00211 M, Vmax 1.5e-06 katal g^-1

Reaction: NADP+ + Dihydrocodeine <-> H+ + NADPH + Hydrocodone (SABIO-RK)
MetaNetX Reaction: MNXR129385